SoxR regulon
Pseudoalteromonas atlantica T6c, RegPrecise 3

Biological process: Superoxide stress response
Effector: Paraquat
Regulator family: MerR
Regulator locus tag: Patl_1582
Regulog: SoxR - Alteromonadales
Regulator type: Transcription factor
Regulation mode: activator (repressor)
Size: 1 genes in 1 operons
Method: comparative genomics reconstruction; positions are relative to the first gene's start codon

Regulated operons:
- PF00903. Site: ATCTAAAGTTAGCTTTAGAT at -66 (score 5). Genes: PF00903 (Patl_1581): Glyoxalase/bleomycin resistance protein/dioxygenase.
